Compound: Diethyl sulfide
KEGG compound C02272
Also called: Ethyl sulfide; Ethyl thioether; Diethyl thioether

[Properties]
  Formula: C4H10S
  Exact mass: 90.0503
  Mol weight: 90.1872

[Cross-references]
  CAS: 352-93-2
  PubChem: 5332
  ChEBI: 27710
  NIKKAJI: J2.577A
